Pathway figure: Effect of plasma from obese children on vascular endothelial cells
Paper: Plasma from pre-pubertal obese children impairs insulin stimulated Nitric Oxide (NO) bioavailability in endothelial cells: Role of ER stress. Natalia Di Pietro, et al. Mol Cell Endocrinol. 2017 Mar 5;443:52-62. PMC5320395, F8

Caption: Effect of plasma from obese children on vascular endothelial cells. As summarized in this scheme plasma from severely obese children (Plasma OB) affect endothelial function by acting on several intracellular signaling pathways. First, a reduced insulin sensitivity leads to decreased Akt and eNOS activation by phosphorylation and consequently reduction of insulin-stimulated NO production and bioavailability, which, as well known, might contribute to endothelial dysfunction. Secondly, increased Endoplasmic Reticulum (ER) stress activation leads to the induction of the Unfolded Protein Response (UPR) pathway. In particular GRP78 (ER stress upstream regulator), PERK and ATF6 (both ER stress transmembrane sensor proteins), eIF2α and ATF6 cleaved (both downstream ER stress markers) and IkBα (ER stress and Inflammatory marker) result all increased, while IRE1 results not involved in this process. In parallel, the induction of these pathways lead to increase NF-κB activation, thus resulting in increased inflammatory response. In addition, it should be emphasized that a mutual interaction probably exists between factors that cause ER stress and factors that are generated by ER stress. Thus, a vicious circle triggered by OB plasma may contribute to endothelial dysfunction. Nitric Oxide (NO), endothelial Nitric Oxide Synthase (eNOS), protein kinase B (known as Akt), glucose-regulated protein 78 (GRP78, also called BiP), inositol-requiring kinase 1 (IRE1), double-stranded RNA-activated protein kinase-like endoplasmic reticulum kinase (PERK), activating transcription factor 6 (ATF6), eukaryotic translation initiation factor 2 alpha (eIF2α), nuclear factor of kappa light polypeptide gene enhancer in B-cells inhibitor, alpha (IkBα), X-box binding protein-1 spilced (XBP1s), nuclear factor kappa-light-chain-enhancer of activated B cells (NF-κB).
